YvfU regulon
Bacillus cereus ATCC 14579, RegPrecise 3

Biological process: Metabolite transport
Effector: YvfT, sensor histidine kinase
Regulator family: LuxR
Regulator locus tag: BC5352
Regulog: YvfU - Bacillales
Regulator type: Transcription factor
Regulation mode: repressor
Size: 4 genes in 1 operons
Method: comparative genomics reconstruction; positions are relative to the first gene's start codon

Regulated operons:
Operon yvfR-yvfS-yvfT-yvfU
  Site: ATGACAA-(0)-TTGTCAT at -96 (score 7.4)
  yvfR (BC5355): Putative ABC efflux transporter ATP-binding protein
  yvfS (BC5354): Putative ABC transporter permease
  yvfT (BC5353): Two-component sensor histidine kinase
  yvfU (BC5352): Two-component response regulator
